Organism: Neurospora crassa (strain ATCC 24698 / 74-OR23-1A / CBS 708.71 / DSM 1257 / FGSC 987)

Member: tRNA wybutosine-synthesizing protein 4, gene lcm-2, UniProt Q9P3K9, EC 2.1.1.290, 2.3.1.231
  7-[(3S)-3-amino-3-carboxypropyl]wyosine(37) in tRNA(Phe) + S-adenosyl-L-methionine = 7-[(3S)-(3-amino-3-methoxycarbonyl)propyl]wyosine(37) in tRNA(Phe) + S-adenosyl-L-homocysteine [RHEA:36903]
  7-[(3S)-(3-amino-3-methoxycarbonyl)propyl]wyosine(37) in tRNA(Phe) + S-adenosyl-L-methionine + CO2 = wybutosine(37) in tRNA(Phe) + S-adenosyl-L-homocysteine + 2 H(+) [RHEA:37119]
  Location: Cytoplasm

Pathway: wybutosine-tRNA(Phe) biosynthesis (trna modification) in Neurospora crassa (strain ATCC 24698 / 74-OR23-1A / CBS 708.71 / DSM 1257 / FGSC 987).
